EC 3.1.1.2: arylesterase (BRENDA) (part 4 of 10)
Reaction: a phenyl acetate + H2O = a phenol + acetate

Metals and ions:
- the enzyme does not require a metal cofactor; Gluconobacter oxydans [Inmaculada 2016]
- Ca2+ (0.9 mM, the further increase of the calcium concentration does not significantly increase arylesterase activity); Rattus norvegicus, Mus musculus [Nus 2008]
- Ca2+ (1 mM used in assay conditions); Homo sapiens [Zargari 2016]
- Ca2+ (1 mM, 125% of initial activity); Lactiplantibacillus plantarum [Esteban-Torres 2014]
- Ca2+ (2 mM used in assay conditions); Homo sapiens [Arulkumar 2017]
- Ca2+ (Asp269 and Glu53 participate in the ligation of catalytic Ca2+); Homo sapiens [Khersonsky 2006]
- Ca2+ (Ca2+ is required for catalytic activity and structural stability. Cd2+ or Zn2+ substitute for Ca2+, two Ca2+ binding sites); Homo sapiens, Oryctolagus cuniculus [Kuo 1995]
- Ca2+ (contains Ca2+); Homo sapiens [Hu 2009]
- Ca2+ (dependent on); Homo sapiens [Tavori 2008, Kasprzak 2009, Camuzcuoglu 2009a, Kul 2017]
- Ca2+ (included in active site); Oryctolagus cuniculus [Harel 2004]
- Ca2+ (is essential for activity and stability of arylesterase, modulates oligomeric state); Homo sapiens, synthetic construct [Renault 2010]
- Ca2+ (is required for catalysis); Homo sapiens [Antognelli 2009]
- Ca2+ (optimal concentration is 2 mM); Rattus norvegicus [Rodrigo 1999]
- Ca2+ (required); Homo sapiens, Oryctolagus cuniculus [Gan 1991, Juretic 2006, Sirivarasai 2007, Renault 2006, Valiyaveettil 2011b]
- Ca2+ (required for activity); Homo sapiens [Billecke 2000, Kanamori-Kataoka 2009]
- Ca2+ (required for the catalysis); Homo sapiens [Nguyen 2009]
- Ca2+ (requirement); Felis catus, Bos taurus [Ecobichon 1974, Kitchen 1973]
- Ca2+ (the enzyme has two Ca2+ binding sites); Homo sapiens [Bizon 2018]
- CaCl2 (added to assay); Homo sapiens [Nguyen 2004]
- Cd2+ (Ca2+ is required for catalytic activity and structural stability. Cd2+ or Zn2+ substitute for Ca2+); Homo sapiens, Oryctolagus cuniculus [Kuo 1995]
- Cd2+ (can partially replace Mn2+ in activation); Cavia porcellus [Bosmann 1972]
- Cd2+ (catalytic activity is strictly depended on bivalent cations (Cd2+> Ni2+> Co2+> Mn2+> Zn2+)); Vulcanisaeta moutnovskia [Kallnik 2014]
- Cd2+ (slightly activating); Cavia porcellus [Bosmann 1972]
- Co2+ (catalytic activity is strictly depended on bivalent cations (Cd2+> Ni2+> Co2+> Mn2+> Zn2+)); Vulcanisaeta moutnovskia [Kallnik 2014]
- Mg2+ (slightly acitvating); Cavia porcellus [Bosmann 1972]
- Mn2+ (1 mM, 129% of initial activity); Lactiplantibacillus plantarum [Esteban-Torres 2014]
- Mn2+ (MnCl2 required); Cavia porcellus [Bosmann 1972]
- Mn2+ (catalytic activity is strictly depended on bivalent cations (Cd2+> Ni2+> Co2+> Mn2+> Zn2+)); Vulcanisaeta moutnovskia [Kallnik 2014]
- NaCl (B-type esterase has relatively higher paraoxonase activity and is stimulated to a greater degree by 1 M NaCl than the A allozyme); Homo sapiens [La Du 1993]
- NaCl (added to assay); Homo sapiens [Nguyen 2004]
- NaCl (paraoxonase activity of the B type isozyme is considerably higher and stimulated more by 1 M NaCl than A-type paraoxonase); Homo sapiens [Smolen 1991]
- Ni2+ (catalytic activity is strictly depended on bivalent cations (Cd2+> Ni2+> Co2+> Mn2+> Zn2+)); Vulcanisaeta moutnovskia [Kallnik 2014]
- Zn2+ (Ca2+ is required for catalytic activity and structural stability. Cd2+ or Zn2+ substitute for Ca2+); Homo sapiens, Oryctolagus cuniculus [Kuo 1995]
- Zn2+ (catalytic activity is strictly depended on bivalent cations (Cd2+> Ni2+> Co2+> Mn2+> Zn2+)); Vulcanisaeta moutnovskia [Kallnik 2014]

Activators (+):
- after anti-tumour necrosis factor therapy, arylesterase significantly increases after 2 weeks from the first infusion and also remains high after 6 months; Homo sapiens [Popa 2009]
- arylesterase activity is independently correlated with high density lipoprotein cholesterol and lipid hydroperoxide levels; Homo sapiens [Yildiz 2008]
- binding of human phosphate binding protein amends the size of the oligomeric states and exerts a stabilizing effect on the activity; Homo sapiens [Renault 2010]
- pomegranate juice and pomegranate polyphenol extract (from variety Wonderful) consumption contributes to PON1 stabilization, increased association with high density lipoprotein, and enhanced catalytic activity; Homo sapiens [Rock 2008]
- serum arylesterase activity is positively correlated with serum total cholesterol and low density lipoprotein and very low density lipoprotein-cholesterol concentrations; Mus musculus [Lopez-Oliva 2009]
- 1,2-dilauroyl-phosphatidylcholine (stimulation); Homo sapiens [La Du 1993]
- 1-palmitoyl-2-arachidonoylphosphatidylcholine (stimulates arylesterase activity); Homo sapiens [Nguyen 2006]
- 1-palmitoyl-2-linoleoylphosphatidylcholine (stimulates arylesterase activity); Homo sapiens [Nguyen 2006]
- 3-[(3-cholamidopropyl)-dimethylammonio]-1-propanesulfonate (the enzyme is activated by 87% by incubation with 1% (w/v) 3-[(3-cholamidopropyl)-dimethylammonio]-1-propanesulfonate, at 30°C); Saccharolobus solfataricus [Park 2008]
- aspirin (induces enzyme expression in the liver and stimulates enzymatic activity in blood plasma); Mus musculus [Jaichander 2008]
- Ca2+ (required); Homo sapiens [Brushia 2001]
- cardiolipin (stimulates); Oryctolagus cuniculus [Kuo 1995]
- cyclophosphamide (22% increase in the activity of PON1 in the liver and 23% increase in PON1 activity in the serum is observed 24 h after treatment with a single dose of 150 mg/kg cyclophosphamide); Rattus norvegicus [Abraham 2008]
- cysteine (1 mM, 117% of initial activity); Lactiplantibacillus plantarum [Esteban-Torres 2014]
- di-oleoyl phosphatidylcholine (2.6 mM di-oleoyl phosphatidylcholine stimulates arylesterase activity of PON1 3.5fold); Mus musculus [Efrat 2009]
- didecanoylphosphatidylcholine (stimulation of arylesterase activity is greater than stimulation of paraoxonase activity); Homo sapiens [Nguyen 2006]
- dilauroyl phosphatidylcholine (stimulates); Homo sapiens [Kuo 1995]
- dilauroyl phosphatidylcholine (stimulates activity of enzyme variants Q192 and R192); Homo sapiens [Billecke 2000]
- dilauroylphosphatidylcholine (stimulation of arylesterase activity is greater than stimulation of paraoxonase activity); Homo sapiens [Nguyen 2006]
- dilinoleoylphosphatidylcholine (stimulates arylesterase activity); Homo sapiens [Nguyen 2006]
- dimethyl sulfoxide (21% increase of activity at 50% (v/v) dimethyl sulfoxide, at 30°C); Saccharolobus solfataricus [Park 2008]
- dimyristoyl phosphatidylcholine (stimulates); Homo sapiens, Oryctolagus cuniculus [Kuo 1995]
- dimyristoylphosphatidylcholine (stimulation of arylesterase activity is greater than stimulation of paraoxonase activity); Homo sapiens [Nguyen 2006]
- dimyristoylphosphatidylglycerol (activates the arylesterase activity and inhibits paraoxonase activity); Homo sapiens [Nguyen 2006]
- dioleoyl phosphatidylcholine (stimulates); Homo sapiens, Oryctolagus cuniculus [Kuo 1995]
- dioleoyl phosphatidylcholine (stimulation); Homo sapiens [La Du 1993]
- dipalmitoylphosphatidylcholine (stimulation of arylesterase activity is greater than stimulation of paraoxonase activity); Homo sapiens [Nguyen 2006]
- ethanol (15% increase of activity at 50% (v/v) ethanol, at 30°C); Saccharolobus solfataricus [Park 2008]
- ethanol (4%, 150% of initial activity, 12%, 120% of intial activity); Lactiplantibacillus plantarum [Esteban-Torres 2014]
- high-density lipoprotein (paraoxonase and arylesterase activities are stimulated by high-density lipoprotein by 2-5fold, almost independently of the apoliporotein content); Homo sapiens [Gaidukov 2005]
- lecithin (stimulates); Homo sapiens, Oryctolagus cuniculus [Kuo 1995]
- lecithin (stimulation); Homo sapiens [La Du 1993]
- Lubrol (the enzyme is activated by 14% by incubation with 1% Lubrol, at 30°C); Saccharolobus solfataricus [Park 2008]
- lysolecithin (stimulates); Homo sapiens, Oryctolagus cuniculus [Kuo 1995]
- lysolecithin (stimulation); Homo sapiens [La Du 1993]
- lysophosphatidylinositol (0.01 mM, 10% stimulation of arylesterase activity); Homo sapiens [Park 2006]
- Mg2+ (Mg2, Mn2+ and other divalent metal ions can not substitute for Ca2+ and lead to a loss od arylesterase activity); Homo sapiens [Brushia 2001]
- Mn2+ (Mg2, Mn2+ and other divalent metal ions can not substitute for Ca2+ and lead to a loss od arylesterase activity); Homo sapiens [Brushia 2001]
- monooleoyl-lysophosphatidylserine (0.01 mM, 8% stimulation of arylesterase activity); Homo sapiens [Park 2006]
- NaCl; Homo sapiens [Abulimite 2015]
- NaCl (maximal activity at 35°C at 15%); Lacticaseibacillus casei [Fenster 2003]
- NaCl (optimal concentration is 3.5% at 35°C); Lactobacillus helveticus [Fenster 2000]
- Nonidet P-40 (8.2% activation at 5% (v/v)); uncultured organism [Wang 2011]
- palmitoyl-lysophosphatidylglycerol (0.01 mM, 47% stimulation of arylesterase activity); Homo sapiens [Park 2006]
- paraoxon (115 increase of activita in the presence of 0.5 mM paraoxon, after 30 min at 30°C); Saccharolobus solfataricus [Park 2008]
- phosphate; synthetic construct [Renault 2010]
- phosphate (preserves activity with considerable fluctuations, modulates oligomeric state); Homo sapiens [Renault 2010]
- phosphatidylcholine (purified A or B-type esterases are stimulated); Homo sapiens [La Du 1993]
- phosphatidylethanolamine (stimulates); Homo sapiens, Oryctolagus cuniculus [Kuo 1995]
- phosphatidylethanolamine (stimulation); Homo sapiens [La Du 1993]
- phosphatidylglycerol (stimulates); Oryctolagus cuniculus [Kuo 1995]
- phosphatidylglycerol (stimulation); Homo sapiens [La Du 1993]
- phosphatidylinositol (enhances arylesterase activity, but slightly decreases paraoxonase activity); Homo sapiens [Nguyen 2006]
- phosphatidylsenine (stimulates); Oryctolagus cuniculus [Kuo 1995]
- pyridoxal 5'-phosphate (110% activity in the presence of 5 mM pyridoxal 5'-phosphate, after 30 min at 30°C); Saccharolobus solfataricus [Park 2008]
- salicylic acid (induces enzyme expression in the liver and stimulates enzymatic activity in blood plasma); Mus musculus [Jaichander 2008]
- sphingomyelin (stimulates); Oryctolagus cuniculus [Kuo 1995]
- Triton X-100 (1 mM, 122% of initial activity); Lactiplantibacillus plantarum [Esteban-Torres 2014]
- Triton X-100 (11.2% activation at 5% (v/v)); uncultured organism [Wang 2011]
- Tween 20 (1 mM, 116% of initial activity); Lactiplantibacillus plantarum [Esteban-Torres 2014]
- Tween 20 (4.8% activation at 5% (v/v)); uncultured organism [Wang 2011]
- Tween 20 (the enzyme is activated by 67% by incubation for 60 min with 1% (v/v) Tween 20 at 30°C); Saccharolobus solfataricus [Park 2008]
- Tween 40 (16.4% activation at 5% (v/v)); uncultured organism [Wang 2011]
- Tween 80 (1 mM, 115% of initial activity); Lactiplantibacillus plantarum [Esteban-Torres 2014]
- Tween 80 (19.6% activation at 5% (v/v)); uncultured organism [Wang 2011]

Inhibitors (-):
- 0.2 mM dimyristoylphosphatidylethanol inhibits paraoxonase activity but has no effect on arylesterase activity; Homo sapiens [Nguyen 2006]
- 1 mM 3-morpholinosydnoimine, 0.002 mM Fe2+ or 0.01 mM Mn2+, Co2+, Zn2+ cause no significant loss of activity; Homo sapiens [Nguyen 2009]
- addition of glycerin has no effect on the enzyme activity; uncultured organism [Wang 2011]
- crystalline particles Min-U-Sil 5 reduce activity due to decreased protein concentrations; Homo sapiens [Antognelli 2009]
- ethanol consumption causes a decrease in liver arylesterase activity, which is not significant. Gallic acid treatment restores the loss of this activity due to ethanol exposure. Ethanol consumption causes a significant decrease in liver paraoxonase activity, gallic acid treatment partly restores this decreased paraoxonase activity; Rattus norvegicus [Kartkaya 2013]
- high plasma C-reactive protein is related to low paraoxonase-I activity; Homo sapiens [Dullaart 2009]
- infection with the intestinal nematode Nippostrongylus brasiliensis leads to decreased PON1 serum activity; Rattus norvegicus [Farid 2008]
- no inhibition by EDTA and iodoacetic acid; Lactobacillus helveticus [Fenster 2000]
- no inhibition by diisopropyl fluorophosphate and sodium fluoride; Homo sapiens [Lorentz 2001]
- not inhibited by diclofenac sodium; Homo sapiens [Solmaz Avcikurt 2018]
- not: Cd2+; Cavia porcellus [Bosmann 1972]
- the arylesterase activity of PON1 is not correlated with plasma concentrations of total cholesterol, low density lipoprotein-cholesterol, high density lipoprotein-cholesterol, or triacylglycerol in atherosclerosis obliterans patients; Homo sapiens [Kasprzak 2009]
- the enzyme is sensitive to oxidative stress; Homo sapiens [Nguyen 2004]
- 2-hydroxyquinoline (70% inhibition); Homo sapiens [Renault 2010]
- 2-hydroxyquinoline (dose-dependent inhibition of enzyme activity against 4-nitrophenyl acetate substrate); Homo sapiens, Oryctolagus cuniculus [Valiyaveettil 2011b]
- 2-hydroxyquinoline (specific inhibitor); Homo sapiens [Tripathy 2017]
- 2-hydroxyquinoline (specific paraoxonase 1 inhibitor, dose-dependent inhibition); Homo sapiens, Oryctolagus cuniculus [Valiyaveettil 2010]
- 2-mercaptoethanol (1 mM, 16% of initial activity); Lactiplantibacillus plantarum [Esteban-Torres 2014]
- 2-mercaptoethanol (73.5% residual activity at 5 mM); uncultured organism [Wang 2011]
- 2-propanol (55% residual activity in the presence of 90% (v/v) 2-propanol, after 60 min at 70°C); Saccharolobus solfataricus [Park 2008]
- 4-chloromercuribenzoate; Lacticaseibacillus casei [Fenster 2003]
- 4-chloromercuribenzoate (complete inhibition at 0.2 mM); Homo sapiens [Lorentz 2001]
- 6-palmityl-ascorbic acid; Homo sapiens [La Du 1993]
- acetonitrile (43% residual activity in the presence of 90% (v/v) acetonitrile, after 60 min at 70°C); Saccharolobus solfataricus [Park 2008]
- Ag+ (9.7% residual activity at 5 mM); uncultured organism [Wang 2011]
- ascorbate (0.5 mM inhibits by ca. 19%. Ascorbate/Cu2+ (0.5 mM/0.001 mM) system shows ca. 91% inactivation); Homo sapiens [Nguyen 2009]
- Ba2+; Saccharomyces cerevisiae [Toshimitsu 1986]
- butylated hydroxytoluene; Homo sapiens [Nguyen 2004]
- Ca2+; Saccharomyces cerevisiae, Cavia porcellus [Toshimitsu 1986, Bosmann 1972]
- Ca2+ (88.5% residual activity at 5 mM); uncultured organism [Wang 2011]
- Cd2+; Saccharomyces cerevisiae [Toshimitsu 1986]
- CdCl2 (83% residual activity after 24 h in the presence of 0.02 mg/ml CdCl2); Homo sapiens [Bizon 2018]
- Co2+; Saccharomyces cerevisiae, Felis catus, Cavia porcellus, Brevundimonas diminuta [Toshimitsu 1986, Ecobichon 1974, Bosmann 1972, Vanhooke 1996]
- Co2+ (92.6% residual activity at 5 mM); uncultured organism [Wang 2011]
- Cr3+ (39.8% residual activity at 5 mM); uncultured organism [Wang 2011]
- Cu2+; Saccharomyces cerevisiae, Cavia porcellus, Brevundimonas diminuta, Sinorhizobium meliloti 1021 [Toshimitsu 1986, Bosmann 1972, Vanhooke 1996, Hwang 2010]
- Cu2+ (0.001 mM inhibits by ca. 13%. Ascorbate/Cu2+ (0.5 mM/0.001 mM) system shows ca. 91% inactivation. Ascorbate/Fe2+ (0.5 mM/0.002 mM) system shows ca. 51% inactivation after 30 min); Homo sapiens [Nguyen 2009]
- Cu2+ (1 mM, 13% of initial activity); Lactiplantibacillus plantarum [Esteban-Torres 2014]
- Cu2+ (28.9% residual activity at 5 mM); uncultured organism [Wang 2011]
- Cu2+ (oxidizes HDL and inactivates HDL-associated paraoxonase1, relationship, overview, the inactivation is enhanced catecholamines, such as 3,4-dihydroxyphenylalanine, dopamine, or norepinephrine, but not by uric acid or homocysteine, low enhancement of Cu2+-mediated enzyme inactivation by catecholamines caffeic acid and pyrocatechol, and by ascorbate, effects on activity of purified enzyme and HDL-complexed enzyme, overview, the inactivation in prevented by several compounds, e.g. by catalase, ethanol, oleic acid, substrate paraoxon, phenylacetate, and slightly by quercetin, mannitol, and DMSO in presence of 1 mM Ca2+); Homo sapiens [Nguyen 2004]
- D-penicillamine (40.5% residual activity after 24 h in the presence of 0.2 mg/ml D-penicillamine); Homo sapiens [Bizon 2018]
- diethyl dicarbonate (5.5% residual activity at 5 mM); uncultured organism [Wang 2011]
- diethyl dicarbonate (6% residual activity in the presence of 5 mM diethyl dicarbonate, after 30 min at 30°C); Saccharolobus solfataricus [Park 2008]
- diethyldicarbonate (0.5 mM, complete loss of activity); Gluconobacter oxydans [Navarro-Gonzalez 2012]
- diisopropyl fluorophosphate; Lactobacillus helveticus, Lacticaseibacillus casei [Fenster 2000, Fenster 2003]
- diisopropylfluorophosphate; Homo sapiens [Yeung 2005]
- diisopropylfluorophosphate (competitive inhibition); Homo sapiens [Gan 1991]
- diisopropylfluorophosphate (complete inactivation at 5 mM diisopropylfluorophosphate, after 30 min at 30°C); Saccharolobus solfataricus [Park 2008]
- dimethyl sulfoxide (71% residual activity in the presence of 90% (v/v) dimethyl sulfoxide, after 60 min at 70°C); Saccharolobus solfataricus [Park 2008]
- dimyristoylphosphatidic acid (0.4 mM, 81% inhibition of arylesterase activity, 64% inhibition of paraoxonase activity); Homo sapiens [Nguyen 2006]
- dimyristoylphosphatidylserine (no significant inhibition of both paraoxonase and arylesterase activity up to 0.030 mM, remarkable inhibition of both activities at 0.10.4 mM, with a greater inhibition of arylesterase activity); Homo sapiens [Nguyen 2006]
- dithiothreitol (19.4% residual activity at 5 mM); uncultured organism [Wang 2011]
- EDTA; Saccharomyces cerevisiae, Felis catus, Homo sapiens, Oryctolagus cuniculus, Brevundimonas diminuta [Toshimitsu 1986, Ecobichon 1974, Reiner 1995, Gan 1991, Kuo 1995, Vanhooke 1996, Nguyen 2004, Abulimite 2015]
- EDTA (0.005-0.01 mM); Homo sapiens [Lu 2005]
- EDTA (0.05-10 mM, nearly complete loss of activity); Vulcanisaeta moutnovskia [Kallnik 2014]
- EDTA (1 mM, completely and irreversibly inhibits activity with phenyl acetate); Homo sapiens [Brushia 2001]
- EDTA (74% residual activity after 24 h in the presence of 0.05 mg/ml EDTA); Homo sapiens [Bizon 2018]
- EDTA (92% residual activity in the presence of 10 mM EDTA, after 30 min at 75°C); Saccharolobus solfataricus [Park 2008]
- EDTA (94.2% residual activity at 5 mM); uncultured organism [Wang 2011]
- EDTA (complete inhibition of phenyl acetate hydrolyzing activity); Homo sapiens [Bajaj 2013]
- eserine (0.5 mM, 42% residual activity); Gluconobacter oxydans [Navarro-Gonzalez 2012]
- eserine (92% residual activity in the presence of 5 mM eserine, after 30 min at 30°C); Saccharolobus solfataricus [Park 2008]
- ethanol (63% residual activity in the presence of 90% (v/v) ethanol, after 60 min at 70°C); Saccharolobus solfataricus [Park 2008]
- ethanol with 20% ethanol and 5-10% sodium dodecyl sulfate, whereas no significant changes in presence of 10% ethanol. Mg2+ and Ca2+ have no effect; Sinorhizobium meliloti 1021 [Hwang 2010]
- Fe2+; Cavia porcellus [Bosmann 1972]
- Fe2+ (ascorbate/Fe2+ (0.5 mM/0.002 mM) system shows ca. 51% inactivation after 30 min); Homo sapiens [Nguyen 2009]
- Fe3+ (13.7% residual activity at 5 mM); uncultured organism [Wang 2011]
- Hg2+; Saccharomyces cerevisiae, Cavia porcellus, Brevundimonas diminuta [Toshimitsu 1986, Bosmann 1972, Vanhooke 1996]
- Hg2+ (1 mM, 14% of initial activity); Lactiplantibacillus plantarum [Esteban-Torres 2014]
- Hg2+ (7.2% residual activity at 5 mM); uncultured organism [Wang 2011]
- Hg2+ (complete inactivation at 5 mM Hg2+, after 30 min at 30°C); Saccharolobus solfataricus [Park 2008]
- high density lipoprotein incubation of serum or high density lipoprotein from healthy subjects with very low density lipoprotein significantly decreases serum paraoxonase 1 lactonase or arylesterase activities by up to 11% or 24%, and HDL-associated paraoxonase 1 lactonase or arylesterase activities by up to 32% or 46%, respectively; Homo sapiens [Rosenblat 2012]
- iodoacetic acid (slight inhibition); Lacticaseibacillus casei [Fenster 2003]
- lanthanum(III) chloride (about 50% inhibition at 0.05 mM); Homo sapiens [Lorentz 2001]
- methanol (48% residual activity in the presence of 90% (v/v) methanol, after 60 min at 70°C); Saccharolobus solfataricus [Park 2008]
- methylglyoxal (decreases specific activity in a concentration-dependent manner); Homo sapiens [Antognelli 2009]
- metrifonate (50% inhibition at 0.00048 mM, pralidoxime protects); Lumbricus terrestris [Moon 2005]
- Mg2+; Felis catus, Brevundimonas diminuta [Ecobichon 1974, Vanhooke 1996]
- Mg2+ (89.2% residual activity at 5 mM); uncultured organism [Wang 2011]
- Mg2+ (activity is strongly reduced when Ca2+ is removed from the purified enzyme and replaced by Zn2+); Homo sapiens [Billecke 2000]
- Mg2+ (not); Cavia porcellus [Bosmann 1972]
- Mn2+; Saccharomyces cerevisiae, Brevundimonas diminuta [Toshimitsu 1986, Vanhooke 1996]
- Mn2+ (85.4% residual activity at 5 mM); uncultured organism [Wang 2011]
- N-ethylmaleimide (leads to 24fold reduced enzyme activity at 0.2 mM); Homo sapiens [Lorentz 2001]
- NaCl (1.0 mM NaCl decreases the serum arylesterase activity of the enzyme); Homo sapiens [Abulimite 2015]
- NaCl (43.7% residual activity at 4 M); uncultured organism [Wang 2011]
- NaCl (76% residual activity in the presence of 2 M NaCl, after 60 min at 70°C); Saccharolobus solfataricus [Park 2008]
- Ni2+ (1 mM, 23% of initial activity); Lactiplantibacillus plantarum [Esteban-Torres 2014]
- Ni2+ (86.3% residual activity at 5 mM); uncultured organism [Wang 2011]
- nitrilotriacetic acid; Homo sapiens [Rock 2008]
- organophosphorous compounds (inhibit the enzyme of all genotypes slightly after in vivo exposure); Homo sapiens [Sirivarasai 2007]
- p-chloromercuribenzoate; Petroselinum crispum [Matern 1983]
- p-chloromercuribenzoate (23% residual activity in the presence of 5 mM p-chloromercuribenzoate, after 30 min at 30°C); Saccharolobus solfataricus [Park 2008]
- p-hydroxymercuribenzoate; Saccharomyces cerevisiae, Felis catus, Cavia porcellus, Rattus norvegicus, Brevundimonas diminuta [Toshimitsu 1986, Ecobichon 1974, Bosmann 1972, Rodrigo 1999, Vanhooke 1996]
- paraoxon (0.5 mM, complete loss of activity); Gluconobacter oxydans [Navarro-Gonzalez 2012]
- paraoxon (mixed type inhibition); Homo sapiens [Gan 1991]
- Pb2+; Saccharomyces cerevisiae, Cavia porcellus [Toshimitsu 1986, Bosmann 1972]
- Pb2+ (45.7% residual activity at 5 mM); uncultured organism [Wang 2011]
- pepstatin A; Lactobacillus helveticus, Lacticaseibacillus casei [Fenster 2000, Fenster 2003]
- phenyl acetate; Homo sapiens [Gan 1991]

References:
[Toshimitsu 1986] Toshimitsu, N.; Hamada, H.; Kojima, M. Purification and some properties of an esterase from yeast (1986), J. Ferment. Technol., 64, 459-462.
[Matern 1983] Matern, U. Acylhydrolases from parsley (Petroselinum hortense). Relative distribution and properties of four esterases hydrolyzing malonic acid hemiesters of flavonoid glucosides (1983), Arch. Biochem. Biophys., 224, 261-271.
[Ecobichon 1974] Ecobichon, D.J. Characterization of the esterases of feline serum (1974), Can. J. Biochem., 52, 1073-1078.
[Kitchen 1973] Kitchen, B.J.; Masters, C.J.; Winzor, D.J. Effects of lipid removal on the molecular size and kinetic properties of bovine plasma arylesterase (1973), Biochem. J., 135, 93-99.
[Bosmann 1972] Bosmann, H.B. Membrane marker enzymes. Characterization of an arylesterase of guinea pig cerebral cortex utilizing p-nitrophenyl acetate as substrate (1972), Biochim. Biophys. Acta, 276, 180-191.
[Reiner 1995] Reiner, E.; Simeon-Rudolf, V.; Skrinjaric-Spoljar, M. Catalytic properties and distribution profiles of paraoxonase and cholinesterase phenotypes in human sera (1995), Toxicol. Lett., 82/83, 447-452.
[Gan 1991] Gan, K.N.; Smolen, A.; Eckerson, H.W.; La Du, B.N. Purification of human serum paraoxonase/arylesterase. Evidence for one esterase catalyzing both activities (1991), Drug Metab. Dispos., 19, 100-106.
[Smolen 1991] Smolen, A.; Eckerson, H.W.; Gan, K.N.; Hailat, N.; La Du, B.N. Characteristics of the genetically determined allozymic forms of human serum paraoxonase/arylesterase (1991), Drug Metab. Dispos., 19, 107-112.
[La Du 1993] La Du, B.N.; Adkins, S.; Kuo, C.L.; Lipsig, D. Studies on human serum paraoxonase/arylesterase (1993), Chem. Biol. Interact., 87, 25-34.
[Rodrigo 1999] Rodrigo, L.; Gil, F.; Hernandez, A.F.; Pla, A. Identification of two rat liver proteins with paraoxonase activity: biochemical evidence for the identity of paraoxonase and arylesterase (1999), Chem. Biol. Interact., 119-120, 263-275.
[Kuo 1995] Kuo, C.L.; La Du, B.N. Comparison of purified human and rabbit serum paraoxonases (1995), Drug Metab. Dispos., 23, 935-944.
[Vanhooke 1996] Vanhooke, J.L.; Benning, M.M.; Raushel, F.M.; Holden, H.M. Three-dimensional structure of the zinc-containing phosphotriesterase with the bound substrate analog diethyl 4-methylbenzylphosphonate (1996), Biochemistry, 35, 6020-6025.
[Lorentz 2001] Lorentz, K.; Wirtz, W.; Weiss, T. Continuous monitoring of arylesterase in human serum (2001), Clin. Chim. Acta, 308, 69-78.
[Billecke 2000] Billecke, S.; Draganov, D.; Counsell, R.; Stetson, P.; Watson, C.; Hsu, C.; La Du, B.N. Human serum paraoxonase (PON1) isozymes Q and R hydrolyze lactones and cyclic carbonate esters (2000), Drug Metab. Dispos., 28, 1335-1342.
[Fenster 2000] Fenster, K.M.; Parkin, K.L.; Steele, J.L. Characterization of an arylesterase from Lactobacillus helveticus CNRZ32 (2000), J. Appl. Microbiol., 88, 572-583.
[Fenster 2003] Fenster, K.M.; Parkin, K.L.; Steele, J.L. Nucleotide sequencing, purification, and biochemical properties of an arylesterase from Lactobacillus casei LILA (2003), J. Dairy Sci., 86, 2547-2557.
[Brushia 2001] Brushia, R.J.; Forte, T.M.; Oda, M.N.; La Du, B.N.; Bielicki, J.K. Baculovirus-mediated expression and purification of human serum paraoxonase 1A (2001), J. Lipid Res., 42, 951-958.
[Lu 2005] Lu, H.; Zhu, J.; Zang, Y.; Ze, Y.; Qin, J. Cloning, high level expression of human paraoxonase-3 in Sf9 cells and pharmacological characterization of its product (2005), Biochem. Pharmacol., 70, 1019-1025.
[Gaidukov 2005] Gaidukov, L.; Tawfik, D.S. High affinity, stability, and lactonase activity of serum paraoxonase PON1 anchored on HDL with ApoA-I (2005), Biochemistry, 44, 11843-11854.
[Yeung 2005] Yeung, D.T.; Lenz, D.E.; Cerasoli, D.M. Analysis of active-site amino-acid residues of human serum paraoxonase using competitive substrates (2005), FEBS J., 272, 2225-2230.
[Nguyen 2004] Nguyen, S.D.; Sok, D.E. Effect of 3,4-dihydroxyphenylalanine on Cu2+-induced inactivation of HDL-associated paraoxonase1 and oxidation of HDL; inactivation of paraoxonase1 activity independent of HDL lipid oxidation (2004), Free Radic. Res., 38, 969-976.
[Khersonsky 2006] Khersonsky, O.; Tawfik, D.S. The histidine 115-histidine 134 dyad mediates the lactonase activity of mammalian serum paraoxonases (2006), J. Biol. Chem., 281, 7649-7656.
[Harel 2004] Harel, M.; Aharoni, A.; Gaidukov, L.; Brumshtein, B.; Khersonsky, O.; Meged, R.; Dvir, H.; Ravelli, R.B.G.; McCarthy, A.; Toker, L.; Silman, I.; Sussman, J.L.; Tawfik, D.S. Structure and evolution of the serum paraoxonase family of detoxifying and anti-atherosclerotic enzymes (2004), Nat. Struct. Mol. Biol., 11, 412-419.
[Moon 2005] Moon, A.P.; Smith, T.J. Organophosphate inhibition of an arylesterase from Lumbricus terrestris and reversal by pralidoxime (2005), Soil Biol. Biochem., 37, 1211-1213.
[Juretic 2006] Juretic, D.; Motejlkova, A.; Kunovi?, B.; Reki?, B.; Flegar-Mestri?, Z.; Vuji?, L.; Mesi?, R.; Lukac-Bajalo, J.; Simeon-Rudolf, V. Paraoxonase/arylesterase in serum of patients with type II diabetes mellitus (2006), Acta Pharm., 56, 59-68.
[Nguyen 2006] Nguyen, S.D.; Sok, D.E. Preferable stimulation of PON1 arylesterase activity by phosphatidylcholines with unsaturated acyl chains or oxidized acyl chains at sn-2 position (2006), Biochim. Biophys. Acta, 1758, 499-508.
[Sirivarasai 2007] Sirivarasai, J.; Kaojarern, S.; Yoovathaworn, K.; Sura, T. Paraoxonase (PON1) polymorphism and activity as the determinants of sensitivity to organophosphates in human subjects (2007), Chem. Biol. Interact., 168, 184-192.
[Renault 2006] Renault, F.; Chabriere, E.; Andrieu, J.; Dublet, B.; Masson, P.; Rochu, D. Tandem purification of two HDL-associated partner proteins in human plasma, paraoxonase (PON1) and phosphate binding protein (HPBP) using hydroxyapatite chromatography (2006), J. Chromatogr. B, 836, 15-21.
[Park 2006] Park, C.H.; Nguyen, S.D.; Kim, M.R.; Jeong, T.S.; Sok, D.E. Differential effect of lysophospholipids on activities of human plasma paraoxonase1, either soluble or lipid-bound (2006), Lipids, 41, 371-380.
[Farid 2008] Farid, A.S.; Nakahara, K.; Murakami, N.; Hayashi, T.; Horii, Y. Decreased serum paraoxonase-1 activity during intestinal nematode (Nippostrongylus brasiliensis) infection in rats (2008), Am. J. Trop. Med. Hyg., 78, 770-776.
[Kanamori-Kataoka 2009] Kanamori-Kataoka, M.; Seto, Y. Paraoxonase activity against nerve gases measured by capillary electrophoresis and characterization of human serum paraoxonase (PON1) polymorphism in the coding region (Q192R) (2009), Anal. Biochem., 385, 94-100.
[Efrat 2009] Efrat, M.; Rosenblat, M.; Mahmood, S.; Vaya, J.; Aviram, M. Di-oleoyl phosphatidylcholine (PC-18:1) stimulates paraoxonase 1 (PON1) enzymatic and biological activities: in vitro and in vivo studies (2009), Atherosclerosis, 202, 461-469.
[Tavori 2008] Tavori, H.; Khatib, S.; Aviram, M.; Vaya, J. Characterization of the PON1 active site using modeling simulation, in relation to PON1 lactonase activity (2008), Bioorg. Med. Chem., 16, 7504-7509.
[Lopez-Oliva 2009] Lopez-Oliva, E.; Nus, M.; Agis-Torres, A.; Villaro, W.; Sanchez-Montero, J.M.; Munoz-Martinez, E.; Sanchez-Muniz, F.J. Growth hormone improves lipoprotein concentration and arylesterase activity in mice with an atherogenic lipid profile induced by lactalbumin (2009), Br. J. Nutr., 101, 518-526.
[Yildiz 2008] Yildiz, A.; Gur, M.; Demirbag, R.; Yilmaz, R.; Akyol, S.; Aslan, M.; Erel, O. Paraoxonase and arylesterase activities in untreated dipper and non-dipper hypertensive patients (2008), Clin. Biochem., 41, 779-784.
[Kasprzak 2009] Kasprzak, M.; Iskra, M.; Majewski, W.; Wielkoszynski, T. Arylesterase and paraoxonase activity of paraoxonase (PON1) affected by ischemia in the plasma of patients with arterial occlusion of the lower limbs (2009), Clin. Biochem., 42, 50-56.
[Dullaart 2009] Dullaart, R.P.; de Vries, R.; Sluiter, W.J.; Voorbij, H.A. High plasma C-reactive protein (CRP) is related to low paraoxonase-I (PON-I) activity independently of high leptin and low adiponectin in type 2 diabetes mellitus (2009), Clin. Endocrinol. (Oxf.), 70, 221-226.
[Nus 2008] Nus, M.; Sanchez-Muniz, F.J.; Gago, J.V.; Lopez-Oliva, E.; Sanchez-Montero, J.M. Determination of rat and mice arylesterase activity using serum mimetics (2008), Enzyme Microb. Technol., 43, 252-256.
[Abraham 2008] Abraham, P.; Sugumar, E. Increased glutathione levels and activity of PON1 (phenyl acetate esterase) in the liver of rats after a single dose of cyclophosphamide: a defense mechanism? (2008), Exp. Toxicol. Pathol., 59, 301-306.
[Camuzcuoglu 2009a] Camuzcuoglu, H.; Arioz, D.T.; Toy, H.; Kurt, S.; Celik, H.; Erel, O. Serum paraoxonase and arylesterase activities in patients with epithelial ovarian cancer (2009), Gynecol. Oncol., 112, 481-485.
[Rock 2008] Rock, W.; Rosenblat, M.; Miller-Lotan, R.; Levy, A.P.; Elias, M.; Aviram, M. Consumption of wonderful variety pomegranate juice and extract by diabetic patients increases paraoxonase 1 association with high-density lipoprotein and stimulates its catalytic activities (2008), J. Agric. Food Chem., 56, 8704-8713.
[Park 2008] Park, Y.J.; Yoon, S.J.; Lee, H.B. A novel thermostable arylesterase from the archaeon Sulfolobus solfataricus P1: purification, characterization, and expression (2008), J. Bacteriol., 190, 8086-8095.
[Jaichander 2008] Jaichander, P.; Selvarajan, K.; Garelnabi, M.; Parthasarathy, S. Induction of paraoxonase 1 and apolipoprotein A-I gene expression by aspirin (2008), J. Lipid Res., 49, 2142-2148.
[Hu 2009] Hu, X.; Jiang, X.; Lenz, D.E.; Cerasoli, D.M.; Wallqvist, A. In silico analyses of substrate interactions with human serum paraoxonase 1 (2009), Proteins, 75, 486-498.
[Nguyen 2009] Nguyen, S.D.; Hung, N.D.; Cheon-Ho, P.; Ree, K.M.; Dai-Eun, S. Oxidative inactivation of lactonase activity of purified human paraoxonase 1 (PON1) (2009), Biochim. Biophys. Acta, 1790, 155-160.
[Popa 2009] Popa, C.; van Tits, L.J.; Barrera, P.; Lemmers, H.L.; van den Hoogen, F.H.; van Riel, P.L.; Radstake, T.R.; Netea, M.G.; Roest, M.; Stalenhoef, A.F. Anti-inflammatory therapy with tumour necrosis factor alpha inhibitors improves high-density lipoprotein cholesterol antioxidative capacity in rheumatoid arthritis patients (2009), Ann. Rheum. Dis., 68, 868-872.
[Antognelli 2009] Antognelli, C.; Gambelunghe, A.; Del Buono, C.; Murgia, N.; Talesa, V.N.; Muzi, G. Crystalline silica Min-U-Sil 5 induces oxidative stress in human bronchial epithelial cells BEAS-2B by reducing the efficiency of antiglycation and antioxidant enzymatic defenses (2009), Chem. Biol. Interact., 182, 13-21.
[Hwang 2010] Hwang, H.; Kim, S.; Yoon, S.; Ryu, Y.; Lee, S.Y.; Kim, T.D. Characterization of a novel oligomeric SGNH-arylesterase from Sinorhizobium meliloti 1021 (2010), Int. J. Biol. Macromol., 46, 145-152.
[Renault 2010] Renault, F.; Carus, T.; Clery-Barraud, C.; Elias, M.; Chabriere, E.; Masson, P.; Rochu, D. Integrative analytical approach by capillary electrophoresis and kinetics under high pressure optimized for deciphering intrinsic and extrinsic cofactors that modulate activity and stability of human paraoxonase (PON1) (2010), J. Chromatogr. B Analyt. Technol. Biomed. Life Sci., 878, 1346-1355.
[Wang 2011] Wang, G.; Meng, K.; Luo, H.; Wang, Y.; Huang, H.; Shi, P.; Pan, X.; Yang, P.; Yao, B. Molecular cloning and characterization of a novel SGNH arylesterase from the goat rumen contents (2011), Appl. Microbiol. Biotechnol., 91, 1561-1570.
[Valiyaveettil 2010] Valiyaveettil, M.; Alamneh, Y.; Biggemann, L.; Soojhawon, I.; Doctor, B.P.; Nambiar, M.P. Efficient hydrolysis of the chemical warfare nerve agent tabun by recombinant and purified human and rabbit serum paraoxonase 1 (2010), Biochem. Biophys. Res. Commun., 403, 97-102.
[Valiyaveettil 2011b] Valiyaveettil, M.; Alamneh, Y.; Biggemann, L.; Soojhawon, I.; Farag, H.A.; Agrawal, P.; Doctor, B.P.; Nambiar, M.P. In vitro efficacy of paraoxonase 1 from multiple sources against various organophosphates (2011), Toxicol. In Vitro, 25, 905-913.
[Rosenblat 2012] Rosenblat, M.; Ward, S.; Volkova, N.; Hayek, T.; Aviram, M. VLDL triglycerides inhibit HDL-associated paraoxonase 1 (PON1) activity: in vitro and in vivo studies (2012), Biofactors, 38, 292-299.
[Kartkaya 2013] Kartkaya, K.; Oglakci, A.; sentuerk, H.; Bayramoglu, G.; Canbek, M.; Kanbak, G. Investigation of the possible protective role of gallic acid on paraoxanase and arylesterase activities in livers of rats with acute alcohol intoxication (2013), Cell Biochem. Funct., 31, 208-213.
[Navarro-Gonzalez 2012] Navarro-Gonzalez, I.; Sanchez-Ferrer, A.; Garcia-Carmona, F. Molecular characterization of a novel arylesterase from the wine-associated acetic acid bacterium Gluconobacter oxidans 621H (2012), J. Agric. Food Chem., 60, 10789-10795.
[Esteban-Torres 2014] Esteban-Torres, M.; Barcenilla, J.M.; Mancheno, J.M.; de las Rivas, B.; Munoz, R. Characterization of a versatile arylesterase from Lactobacillus plantarum active on wine esters (2014), J. Agric. Food Chem., 62, 5118-5125.
[Kallnik 2014] Kallnik, V.; Bunescu, A.; Sayer, C.; Bräsen, C.; Wohlgemuth, R.; Littlechild, J.; Siebers, B. Characterization of a phosphotriesterase-like lactonase from the hyperthermoacidophilic crenarchaeon Vulcanisaeta moutnovskia (2014), J. Biotechnol., 190, 11-17.
[Bajaj 2013] Bajaj, P.; Tripathy, R.K.; Aggarwal, G.; Pande, A.H. Characterization of human paraoxonase 1 variants suggest that His residues at 115 and 134 positions are not always needed for the lactonase/arylesterase activities of the enzyme (2013), Protein Sci., 22, 1799-1807.
[Abulimite 2015] Abulimite, Z.; Mu, X.; Xiao, S.; Liu, M.; Li, Q.; Chen, G. New chemiluminescent substrates of paraoxonase 1 with improved specificity synthesis and properties (2015), Appl. Biochem. Biotechnol., 176, 301-316 .
[Tripathy 2017] Tripathy, R.K.; Aggarwal, G.; Bajaj, P.; Kathuria, D.; Bharatam, P.V.; Pande, A.H. Towards understanding the catalytic mechanism of human paraoxonase 1 experimental and in silico mutagenesis studies (2017), Appl. Biochem. Biotechnol., 182, 1642-1662 .
[Solmaz Avcikurt 2018] Solmaz Avcikurt, A.; Korkut, O. Effect of certain non-steroidal anti-inflammatory drugs on the paraoxonase 2 (PON2) in human monocytic cell line U937 (2018), Arch. Physiol. Biochem., 124, 378-382 .
[Kul 2017] Kul, A.; Uzkeser, H.; Ozturk, N. Paraoxonase and arylesterase levels in Behcets disease and their relations with the disease activity (2017), Biochem. Genet., 55, 335-344 .
[Inmaculada 2016] Inmaculada, N.; Francisco, G. Characterization of cross-linked immobilized arylesterase from Gluconobacter oxydans 621H with activity toward cephalosporin C and 7-aminocephalosporanic acid (2016), Biotechnol. Prog., 32, 36-42 .
[Arulkumar 2017] Arulkumar, M.; Vijayan, R.; Penislusshiyan, S.; Sathishkumar, P.; Angayarkanni, J.; Palvannan, T. Alteration of paraoxonase, arylesterase and lactonase activities in people around fluoride endemic area of Tamil Nadu, India (2017), Clin. Chim. Acta, 471, 206-215 .
[Bizon 2018] Bizon, A.; Milnerowicz, H. The effect of divalent metal chelators and cadmium on serum phosphotriesterase, lactonase and arylesterase activities of paraoxonase 1 (2018), Environ. Toxicol. Pharmacol., 58, 77-83 .
[Zargari 2016] Zargari, M.; Sharafeddin, F.; Mahrooz, A.; Alizadeh, A.; Masoumi, P. The common variant Q192R at the paraoxonase 1 (PON1) gene and its activity are responsible for a portion of the altered antioxidant status in type 2 diabetes (2016), Exp. Biol. Med., 241, 1489-1496 .